multiple organisms: enzymatic reactions outside pathways, EC 3.13

Source: MetaCyc

Reactions:
- (R)-S-adenosyl-L-methionine + H2O => adenosine + L-methionine + H+ (EC 3.13.2.3; RXN-19155)
   enzyme: S-adenosyl-L-methionine hydrolase [Salinispora arenicola CNS-205], encoded by Sare_1364; inhibited by chloride (competitive)
- carbon disulfide + 2 H2O <=> CO2 + 2 hydrogen sulfide (EC 3.13.1.5; RXN-14638)
   enzyme: Carbon disulfide hydrolase [Acidianus sp. A1-3], encoded by csh (G0WXL9)
- 2-sulfanyl-3,4-dihydropyrimidin-4-one + H2O => uracil + hydrogen sulfide (EC 3.13.1.M4; RXN-19526)
   enzyme: 2-thiouracil desulfurase, gene not recorded; cofactors: an iron-sulfur cluster
   enzyme: enzyme [uncultured bacterium], encoded by DUF523
